# GDP-mannose pyrophosphatase NudK
KEGG ortholog K12945
Symbol: nudK
EC: 3.6.1.-

## Functional classification
KEGG Orthology (KO) > Not Included in Pathway or Brite > Unclassified: metabolism > Enzymes with EC numbers

## Genes in model organisms
Escherichia coli K-12 MG1655: nudK

## Cross-references
COG: COG0494

## References
Xu W et al. Three new Nudix hydrolases from Escherichia coli. J Biol Chem 281:22794-8 (2006) doi:10.1074/jbc.M603407200
